Organism: Gluconobacter oxydans (strain 621H) (Gluconobacter suboxydans)

Sub-pathway: 5-amino-1-(5-phospho-D-ribosyl)imidazole from N(2)-formyl-N(1)-(5-phospho-D-ribosyl)glycinamide
Step 1 of 2: Phosphoribosylformylglycinamidine synthase subunit PurL, gene purL (GOX2304), UniProt Q5FNL0, EC 6.3.5.3
  N(2)-formyl-N(1)-(5-phospho-beta-D-ribosyl)glycinamide + L-glutamine + ATP + H2O = 2-formamido-N(1)-(5-O-phospho-beta-D-ribosyl)acetamidine + L-glutamate + ADP + phosphate + H(+) [RHEA:17129]
  Location: Cytoplasm
  Function: Part of the phosphoribosylformylglycinamidine synthase complex involved in the purines biosynthetic pathway. Catalyzes the ATP-dependent conversion of formylglycinamide ribonucleotide (FGAR) and glutamine to yield formylglycinamidine ribonucleotide (FGAM) and glutamate. The FGAM synthase complex is composed of three subunits. PurQ produces an ammonia molecule by converting glutamine to glutamate. PurL transfers the ammonia molecule to FGAR to form FGAM in an ATP-dependent manner. PurS interacts with PurQ and PurL and is thought to assist in the transfer of the ammonia molecule from PurQ to PurL.
  Evidence for the pathway: by sequence model
Step 1 of 2: Phosphoribosylformylglycinamidine synthase subunit PurQ, gene purQ (GOX2303), UniProt Q5FNL1, EC 6.3.5.3, 3.5.1.2
  N(2)-formyl-N(1)-(5-phospho-beta-D-ribosyl)glycinamide + L-glutamine + ATP + H2O = 2-formamido-N(1)-(5-O-phospho-beta-D-ribosyl)acetamidine + L-glutamate + ADP + phosphate + H(+) [RHEA:17129]
  L-glutamine + H2O = L-glutamate + NH4(+) [RHEA:15889]
  Location: Cytoplasm
  Evidence for the pathway: by sequence model

Sub-pathway: 5-amino-1-(5-phospho-D-ribosyl)imidazole-4-carboxamide from 5-amino-1-(5-phospho-D-ribosyl)imidazole-4-carboxylate
Step 1 of 2: Phosphoribosylaminoimidazole-succinocarboxamide synthase, gene purC (GOX2300), UniProt Q5FNL4, EC 6.3.2.6
  5-amino-1-(5-phospho-D-ribosyl)imidazole-4-carboxylate + L-aspartate + ATP = (2S)-2-[5-amino-1-(5-phospho-beta-D-ribosyl)imidazole-4-carboxamido]succinate + ADP + phosphate + 2 H(+) [RHEA:22628]
  Evidence for the pathway: by sequence model

Pathway: IMP biosynthesis via de novo pathway (purine metabolism) in Gluconobacter oxydans (strain 621H) (Gluconobacter suboxydans).
